A human disease entry

## Genes
- SIX6 (SIX homeobox 6)

The disease described above: Optic disc anomalies with retinal and/or macular dystrophy
KEGG disease H02231
Category: Congenital malformation

Optic disc anomalies with retinal and/or macular dystrophy (ODRMD) is an autosomal recessive ocular disorder. It has been reported that a homozygous SIX6 mutation is associated with optic disc anomalies and macular atrophy and reduces retinal ganglion cell differentiation.

## Classification
- Human diseases in ICD-11 classification > 20 Developmental anomalies > Structural developmental anomalies primarily affecting one body system > Structural developmental anomalies of the eye, eyelid or lacrimal apparatus > LA13  Structural developmental anomalies of the posterior segment of eye

## Cross-references
- ICD-11: LA13.8
- MeSH: C567024
- OMIM: 212550

## References
- Yariz KO et al. A homozygous SIX6 mutation is associated with optic disc anomalies and macular atrophy and reduces retinal ganglion cell differentiation. Clin Genet 87:192-5 (2015) doi:10.1111/cge.12374
- Aldahmesh MA et al. Homozygous truncation of SIX6 causes complex microphthalmia in humans. Clin Genet 84:198-9 (2013) doi:10.1111/cge.12046
